MNXR181564: alcohol dehydrogenase [NAD(P)+]

Reaction: neoabietadienol (MNXM165011) + NADP(+) (MNXM5) = H(+) (MNXM1) + abieta-7,13-dien-18-al (MNXM490943) + NADPH (MNXM738702)
Mass and charge balanced.
Compounds:
- neoabietadienol (MNXM165011; metacycM:CPD-8709), C20H32O, charge 0, SMILES CC(C)=C1C=C2CCC3[C@](C)(CO)CCC[C@]3(C)[C@H]2CC1
- NADP(+) (MNXM5; chebi:58349), C21H25N7O17P3, charge -3, SMILES NC(=O)C1=CC=C[N+]([C@@H]2O[C@H](COP(=O)([O-])OP(=O)([O-])OC[C@H]3O[C@@H](N4C=NC5=C4N=CN=C5N)[C@H](OP(=O)([O-])[O-])[C@@H]3O)[C@@H](O)[C@H]2O)=C1
- H(+) (MNXM1; mnx:PROTON), H, charge 1, SMILES [H+]
- abieta-7,13-dien-18-al (MNXM490943; chebi:29509), C20H30O, charge 0, SMILES CC(C)C1=CC2=CC[C@@H]3[C@](C)(CCC[C@@]3(C)C=O)[C@H]2CC1
- NADPH (MNXM738702; chebi:57783), C21H26N7O17P3, charge -4, SMILES NC(=O)C1=CN([C@@H]2O[C@H](COP(=O)([O-])OP(=O)([O-])OC[C@H]3O[C@@H](N4C=NC5=C4N=CN=C5N)[C@H](OP(=O)([O-])[O-])[C@@H]3O)[C@@H](O)[C@H]2O)C=CC1
EC numbers: 1.1.1.71 (alcohol dehydrogenase [NAD(P)(+)])

The same reaction in each source database:
- ModelSEED rxn36238 (alcohol dehydrogenase [NAD(P)+]; ALCOHOL-DEHYDROGENASE-NADP+-RXN.c.metaexp.CPD-8693_CPD-8709_NADP_NADPH; alcohol dehydrogenase [NAD(P)]; alcohol:NAD(P)+ oxidoreductase; aldehyde reductase (NADPH/NADH); retinal reductase): NADP + neoabietadienol = NADPH + H+ + Abietal
